MNXR100077: N-acetyllactosaminide beta-1,6-N-acetylglucosaminyl-transferase

Reaction: UDP (MNXM1102128) + (Gal)3 (Glc)1 (GlcNAc)3 (Cer)1 (MNXM163980) = UDP-N-acetyl-alpha-D-glucosamine (MNXM1104529) + I-antigen (MNXM162757)
Not balanced or not checked.
Compounds:
- UDP (MNXM1102128; chebi:58223), C9H11N2O12P2, charge -3, SMILES O=C1C=CN([C@@H]2O[C@H](COP(=O)([O-])OP(=O)([O-])[O-])[C@@H](O)[C@H]2O)C(=O)N1
- (Gal)3 (Glc)1 (GlcNAc)3 (Cer)1 (MNXM163980; biggM:acglcgalacglcgal14acglcgalgluside_cho)
- UDP-N-acetyl-alpha-D-glucosamine (MNXM1104529; chebi:57705), C17H25N3O17P2, charge -2, SMILES CC(=O)N[C@H]1[C@@H](OP(=O)([O-])OP(=O)([O-])OC[C@H]2O[C@@H](N3C=CC(=O)NC3=O)[C@H](O)[C@@H]2O)O[C@H](CO)[C@@H](O)[C@@H]1O
- I-antigen (MNXM162757; biggM:galacglcgal14acglcgalgluside_cho)

The same reaction in each source database:
- BiGG GCNTg_cho (N-acetyllactosaminide beta-1,6-N-acetylglucosaminyl-transferase): H+ + UDP C9H11N2O12P2 + (Gal)3 (Glc)1 (GlcNAc)3 (Cer)1 = UDP-N-acetyl-D-glucosamine + I-antigen
